MNXR150554: acetyl-CoA:acetoin O-acetyltransferase

Reaction: NADH + acetyl-CoA + H(+) + acetaldehyde = ACTN + CoA + NAD(+)
Mass and charge balanced.
Compounds:
- NADH (MNXM10; chebi:57945), C21H27N7O14P2, charge -2, SMILES NC(=O)C1=CN([C@@H]2O[C@H](COP(=O)([O-])OP(=O)([O-])OC[C@H]3O[C@@H](N4C=NC5=C4N=CN=C5N)[C@H](O)[C@@H]3O)[C@@H](O)[C@H]2O)C=CC1
- acetyl-CoA (MNXM1104266; chebi:57288), C23H34N7O17P3S, charge -4, SMILES CC(=O)SCCNC(=O)CCNC(=O)[C@H](O)C(C)(C)COP(=O)([O-])OP(=O)([O-])OC[C@H]1O[C@@H](N2C=NC3=C2N=CN=C3N)[C@H](O)[C@@H]1OP(=O)([O-])[O-]
- H(+) (MNXM1; mnx:PROTON), H, charge 1, SMILES [H+]
- acetaldehyde (MNXM75; chebi:15343), C2H4O, charge 0, SMILES CC=O
- ACTN (MNXM1137655; seedM:cpd00361), C4H8O2, charge 0, SMILES CC(=O)[C@H](C)O
- CoA (MNXM727276; chebi:57287), C21H32N7O16P3S, charge -4, SMILES CC(C)(COP(=O)([O-])OP(=O)([O-])OC[C@H]1O[C@@H](N2C=NC3=C2N=CN=C3N)[C@H](O)[C@@H]1OP(=O)([O-])[O-])[C@@H](O)C(=O)NCCC(=O)NCCS
- NAD(+) (MNXM8; chebi:57540), C21H26N7O14P2, charge -1, SMILES NC(=O)C1=CC=C[N+]([C@@H]2O[C@H](COP(=O)([O-])OP(=O)([O-])OC[C@H]3O[C@@H](N4C=NC5=C4N=CN=C5N)[C@H](O)[C@@H]3O)[C@@H](O)[C@H]2O)=C1
EC numbers: 2.3.1.190 (acetoin dehydrogenase system)

The same reaction in each source database:
- ModelSEED rxn09953 (acetyl-CoA:acetoin O-acetyltransferase; Acetoin dehydrogenase; AoDH ES; R09524; acetoin dehydrogenase; acetoin dehydrogenase complex; acetoin dehydrogenase enzyme system): NAD + CoA + ACTN = NADH + Acetyl-CoA + H+ + Acetaldehyde
